RNA-directed RNA polymerase
EC 2.7.7.48
Class: Transferases > Transferring phosphorus-containing groups > Nucleotidyltransferases
Systematic name: nucleoside-triphosphate:RNA nucleotidyltransferase (RNA-directed)
Also called: RNA nucleotidyltransferase (RNA-directed); RNA nucleotidyltransferase (RNA-directed); RNA-dependent ribonucleate nucleotidyltransferase; 3D polymerase; PB1 proteins; PB2 proteins; phage f2 replicase; polymerase L; Q-beta replicase; phage f2 replicase; ribonucleic acid replicase; ribonucleic acid-dependent ribonucleate nucleotidyltransferase; ribonucleic acid-dependent ribonucleic acid polymerase; ribonucleic replicase; ribonucleic synthetase; RNA replicase; RNA synthetase; RNA transcriptase; RNA-dependent ribonucleate nucleotidyltransferase; RDRP; RNA-dependent RNA polymerase; RNA-dependent RNA replicase; transcriptase

Reaction
- nucleoside triphosphate + RNAn = diphosphate + RNAn+1

Reactions in KEGG
- ATP + RNA <=> Diphosphate + RNA (R00435)
- GTP + RNA <=> Diphosphate + RNA (R00441)
- CTP + RNA <=> Diphosphate + RNA (R00442)
- UTP + RNA <=> Diphosphate + RNA (R00443)
- Nucleoside triphosphate + RNA <=> Diphosphate + RNA (R00444)

Substrates
- nucleoside triphosphate; RNAn

Products
- diphosphate; RNAn+1

Comment
- Catalyses RNA-template-directed extension of the 3'- end of an RNA strand by one nucleotide at a time. Can initiate a chain de novo. See also EC 2.7.7.6 DNA-directed RNA polymerase.

Orthologs
- Dinovernavirus RNA-directed RNA polymerase VP2 (S2, K26263)
- Panicovirus RNA-directed RNA polymerase (ORF1, K26517)
- Alphanodavirus RNA-directed RNA polymerase (RdRp, K26395)
- Picobirnaviridae RNA-dependent RNA polymerase (S2, K26265)
- Dianthovirus RNA-directed RNA polymerase (ORF1, K26525)
- Respirovirus RNA-directed RNA polymerase L (L, K25521)
- Norovirus RNA-directed RNA polymerase (NS7, K25323)
- Hantaviridae RNA-directed RNA polymerase L (L, K26134)
- Lyssavirus RNA-directed RNA polymerase L (L, K21316)
- Alphavirus RNA-directed RNA polymerase nsP4 (nsP4, K26140)
- Orbivirus RNA-directed RNA polymerase (VP1, K26262)
- Coltivirus RNA-directed RNA polymerase (VP1, K25311)
- Rhabdoviridae RNA-directed RNA polymerase L (L, K26275)
- Marburgvirus RNA-directed RNA polymerase L (L, K25336)
- Pneumoviridae RNA-directed RNA polymerase L (L, K26133)
- Bornaviridae RNA-directed RNA polymerase L (L, K21924)
- Orthorubulavirus/Pararubulavirus RNA-directed RNA polymerase L (L, K26132)
- Phenuiviridae RNA-directed RNA polymerase L (L, K26694)
- Birnaviridae RNA-directed RNA polymerase (VP1, K26268)
- Mammarenavirus RNA-directed RNA polymerase L (L, K25303)
- Morbillivirus RNA-directed RNA polymerase L (L, K19376)
- Rotavirus RNA-directed RNA polymerase (VP1, K25309)
- Alphatetraviridae methyltransferase/helicase/RNA-directed RNA polymerase (RdRp, K26394)
- Enterovirus RNA-directed RNA polymerase (K00985)
- RNA-dependent RNA polymerase (RDR, RDRP, K11699): Arabidopsis RDR1, AT2G19910, AT2G19920, AT2G19930, RDR6, RDR2
- Reptarenavirus RNA-directed RNA polymerase L (L, K26277)
- Betanodavirus RNA-directed RNA polymerase (RdRp, K26396)
- Tospoviridae RNA-directed RNA polymerase L (L, K26280)
- Orthonairovirus RNA-dependent RNA polymerase L (L, K25347)
- Ebolavirus RNA-directed RNA polymerase L (L, K25333)
- Flavivirus RNA-directed RNA polymerase NS5 (NS5, K25332)
- Thogotovirus RNA-directed RNA polymerase catalytic subunit (P2, K26279)
- Aquareovirus/Orthoreovirus RNA-directed RNA polymerase VP2 (S2, K26264)
- Quaranjavirus RNA-directed RNA polymerase catalytic subunit (PB1, K26278)
- Coronaviridae RNA-directed RNA polymerase (nsp12, K25021)
- Seadornavirus RNA-directed RNA polymerase VP1 (S1, K26261)
- Peribunyaviridae RNA-directed RNA polymerase L (L, K25345)
- Influenza virus RNA-directed RNA polymerase catalytic subunit (PB1, K19389)
- Novirhabdovirus RNA-directed RNA polymerase L (L, K26276)
- Henipavirus RNA-directed RNA polymerase L (L, K26131)
- Hepatitis C virus RNA-dependent RNA polymerase (NS5B, K22472)

History
- EC 2.7.7.48 created 1981, modified 1982

References
- August JT et al. RNA phage induced RNA polymerase. Cold Spring Harbour Symp Quant Biol 28:95-97 (1963)
- HARUNA I et al. AN RNA "REPLICASE" INDUCED BY AND SELECTIVE FOR A VIRAL RNA: ISOLATION AND PROPERTIES. Proc Natl Acad Sci U S A 50:905-11 (1963) PMID:14082356
- WEISSMANN C et al. Induction by an RNA phage of an enzyme catalyzing incorporation of ribonucleotides into ribonucleic acid. Proc Natl Acad Sci U S A 49:407-14 (1963) PMID:13999778
